949 (SBML model, repository marinaEM/Hipathia_IFN1_Renin-Angiotensin_analysis)


Species
- Cul2_space_ubiquitin_space_ligase_complex: symbol csa5; levels 0-1; hgnc ELOC; hgnc ELOB; hgnc CUL2; hgnc ZYG11B; hgnc RBX1; UniProt Q9C0D3 ZYG11B; GeneID 79699; Ensembl ENSG00000162378
- Cul2_space_ubiquitin_space_ligase:N8:Orf10:E2:substrate-Ub_complex: symbol csa31; levels 0-1; hgnc ELOC; hgnc ELOB; hgnc CUL2; hgnc ZYG11B; hgnc RBX1; hgnc NEDD8; hgnc UBE2; UniProt Q13617 CUL2
- Cul2_space_ubiquitin_space_ligase:N8_complex: symbol csa22; levels 0-1; hgnc ELOC; hgnc ELOB; hgnc CUL2; hgnc ZYG11B; hgnc RBX1; hgnc NEDD8; UniProt Q13617 CUL2; hgnc 2552
- Cul2_space_ubiquitin_space_ligase:N8:substrate-Ub_complex: symbol csa20; levels 0-1; hgnc ELOC; hgnc ELOB; hgnc CUL2; hgnc ZYG11B; hgnc RBX1; hgnc NEDD8; UniProt Q13617 CUL2; hgnc 2552
- Zyg11B:EloBC_complex: symbol csa2; levels 0-1; hgnc ELOC; hgnc ELOB; hgnc ZYG11B; refseq NM_007108; GeneID 6923; Ensembl ENSG00000103363; hgnc 11619; UniProt Q15370 ELOB
- CSN5_complex: symbol csa23; levels 0-1; fixed
- Cul2_space_ubiquitin_space_ligase:substrate_complex_cell: symbol csa4; levels 0-1; hgnc ELOC; hgnc ELOB; hgnc CUL2; hgnc ZYG11B; hgnc RBX1; UniProt Q13617 CUL2; hgnc 2552; GeneID 8453
- NAE:Pevonedistat_complex: symbol csa12; levels 0-1; hgnc NAE1; CHEBI:145535; hgnc UBA3; hgnc 621; GeneID 8883; UniProt Q13564 NAE1; refseq NM_003905; Ensembl ENSG00000159593
- ELOB:ELOC_complex: symbol csa1; levels 0-1; hgnc ELOC; hgnc ELOB; refseq NM_007108; GeneID 6923; Ensembl ENSG00000103363; hgnc 11619; UniProt Q15370 ELOB; UniProt Q15369 ELOC
- Cul2_space_ubiquitin_space_ligase:N8:E2-Ub:substrate_complex: symbol csa17; levels 0-1; hgnc ELOC; hgnc ELOB; hgnc CUL2; hgnc ZYG11B; hgnc RBX1; hgnc NEDD8; hgnc UBE2; refseq NM_007108
- Cul2_space_ubiquitin_space_ligase:N8:Orf10:E2-Ub:substrate_complex: symbol csa32; levels 0-1; hgnc ELOC; hgnc ELOB; hgnc CUL2; hgnc ZYG11B; hgnc RBX1; hgnc NEDD8; hgnc UBE2; UniProt Q15369 ELOC
- 26S-proteasom_complex: symbol csa25; levels 0-1; fixed; GO:0000502
- Cul2_space_ubiquitin_space_ligase:N8:Orf10:substrate_complex: symbol csa33; levels 0-1; hgnc ELOC; hgnc ELOB; hgnc CUL2; hgnc ZYG11B; hgnc RBX1; hgnc NEDD8; refseq NM_007108; GeneID 6923
- Cul2_space_ubiquitin_space_ligase:N8:Orf10:0E2:substrate_complex: symbol csa28; levels 0-1; hgnc ELOC; hgnc ELOB; hgnc CUL2; hgnc ZYG11B; hgnc RBX1; hgnc NEDD8; hgnc UBE2; UniProt Q9C0D3 ZYG11B
- Cul2_space_ubiquitin_space_ligase:Orf10:substrate_complex: symbol csa34; levels 0-1; hgnc ELOC; hgnc ELOB; hgnc CUL2; hgnc RBX1; hgnc ZYg11B; UniProt Q15369 ELOC; GeneID 6921; Ensembl ENSG00000154582
- Cul2_space_ubiquitin_space_ligase:N8:Orf10_complex: symbol csa29; levels 0-1; hgnc ELOC; hgnc ELOB; hgnc CUL2; hgnc ZYG11B; hgnc RBX1; hgnc NEDD8; hgnc 7732; GeneID 4738
- UBE2M:NEDD8_complex: symbol csa14; levels 0-1; hgnc UBE2M; hgnc NEDD8; hgnc 7732; GeneID 4738; refseq NM_006156; UniProt Q15843 NEDD8; Ensembl ENSG00000129559; hgnc 12491
- NAE_complex: symbol csa9; levels 0-1; hgnc NAE1; hgnc UBA3; Ensembl ENSG00000144744; UniProt Q8TBC4 UBA3; EC 6.2.1.64; refseq NM_198195; GeneID 9039; hgnc 12470
- NAE:NEDD8_complex: symbol csa11; levels 0-1; hgnc NAE1; hgnc UBA3; hgnc NEDD8; hgnc 621; GeneID 8883; UniProt Q13564 NAE1; refseq NM_003905; Ensembl ENSG00000159593
- Cul2_space_ubiquitin_space_ligase:N8:E2:substrate_complex: symbol csa19; levels 0-1; hgnc ELOC; hgnc ELOB; hgnc CUL2; hgnc ZYG11B; hgnc RBX1; hgnc NEDD8; hgnc 7732; GeneID 4738
- Cul2_space_ubiquitin_space_ligase:Orf10_complex: symbol csa35; levels 0-1; hgnc ELOC; hgnc ELOB; hgnc CUL2; hgnc ZYG11B; hgnc RBX1; UniProt Q15369 ELOC; GeneID 6921; Ensembl ENSG00000154582
- Cul2_space_ubiquitin_space_ligase:N8:E2:substrate-Ub_complex: symbol csa18; levels 0-1; hgnc ELOC; hgnc ELOB; hgnc CUL2; hgnc ZYG11B; hgnc RBX1; hgnc NEDD8; hgnc UBE2; UniProt Q13617 CUL2
- Rbx1:Cul2_complex: symbol csa3; levels 0-1; hgnc CUL2; hgnc RBX1; UniProt P62877 RBX1; EC 2.3.2.27; refseq NM_014248; EC 2.3.2.32; hgnc 9928; GeneID 9978
- Cul2_space_ubiquitin_space_ligase:N8:Orf10:substrate-Ub_complex: symbol csa30; levels 0-1; fixed; hgnc ELOC; hgnc ELOB; hgnc CUL2; hgnc ZYG11B; hgnc RBX1; hgnc NEDD8; UniProt P62877 RBX1; EC 2.3.2.27
- Cul2_space_ubiquitin_space_ligase:substrate_complex_cell: symbol csa15; levels 0-1; hgnc ELOC; hgnc ELOB; hgnc CUL2; hgnc RBX1; hgnc ZYg11B; hgnc NEDD8; UniProt Q13617 CUL2; hgnc 2552
- UBA3: symbol sa177; levels 0-1; Ensembl ENSG00000144744; hgnc UBA3; UniProt Q8TBC4 UBA3; EC 6.2.1.64; refseq NM_198195; GeneID 9039; hgnc 12470
- RBX1: symbol sa20; levels 0-1; UniProt P62877 RBX1; EC 2.3.2.27; refseq NM_014248; EC 2.3.2.32; hgnc 9928; hgnc RBX1; GeneID 9978; Ensembl ENSG00000100387
- E2_rna: symbol sa15; levels 0-1; fixed; hgnc UBE2
- DUB_rna: symbol sa16; levels 0-1; fixed; hgnc DUB
- DUB: symbol sa24; levels 0-1; hgnc DUB
- E2: symbol sa23; levels 0-1; hgnc UBE2
- RBX1_rna: symbol sa12; levels 0-1; fixed; UniProt P62877 RBX1; refseq NM_014248; hgnc 9928; hgnc RBX1; GeneID 9978; Ensembl ENSG00000100387
- UBA3_rna: symbol sa175; levels 0-1; fixed; Ensembl ENSG00000144744; hgnc UBA3; UniProt Q8TBC4 UBA3; refseq NM_198195; GeneID 9039; hgnc 12470
- NEDD8: symbol sa118; levels 0-1; hgnc 7732; GeneID 4738; refseq NM_006156; hgnc NEDD8; UniProt Q15843 NEDD8; Ensembl ENSG00000129559
- ubit_traget: symbol sa171; levels 0-1
- ELOC_rna: symbol sa10; levels 0-1; fixed; hgnc ELOC; UniProt Q15369 ELOC; GeneID 6921; Ensembl ENSG00000154582; hgnc 11617; refseq NM_005648
- ZYG11B: symbol sa19; levels 0-1; UniProt Q9C0D3 ZYG11B; hgnc ZYG11B; GeneID 79699; Ensembl ENSG00000162378; refseq NM_024646; hgnc 25820
- ELOB: symbol sa17; levels 0-1; refseq NM_007108; hgnc ELOB; GeneID 6923; Ensembl ENSG00000103363; hgnc 11619; UniProt Q15370 ELOB
- E1_ubiquitinated: symbol sa41; levels 0-1; hgnc UBA
- UBE2M_rna: symbol sa255; levels 0-1; fixed; hgnc 12491; hgnc UBE2M; UniProt P61081 UBE2M; GeneID 9040; refseq NM_003969; Ensembl ENSG00000130725
- E2_ubiquitinated: symbol sa42; levels 0-1; hgnc UBE2
- ATP_simple_molecule: symbol sa44; levels 0-1; fixed; CHEBI:15422
- E1_rna: symbol sa14; levels 0-1; fixed; hgnc UBA
- Ub_simple_molecule: symbol sa43; levels 0-1; fixed
- NAE1: symbol sa176; levels 0-1; hgnc NAE1; hgnc 621; GeneID 8883; UniProt Q13564 NAE1; refseq NM_003905; Ensembl ENSG00000159593
- Orf10_space_(+)ss_space_sgmRNA_rna: symbol sa278; levels 0-1; fixed
- Orf10: symbol sa55; levels 0-1
- ELOC: symbol sa18; levels 0-1; hgnc ELOC; UniProt Q15369 ELOC; GeneID 6921; Ensembl ENSG00000154582; hgnc 11617; refseq NM_005648
- UBE2M: symbol sa102; levels 0-1; hgnc 12491; hgnc UBE2M; UniProt P61081 UBE2M; EC 2.3.2.34; GeneID 9040; refseq NM_003969; Ensembl ENSG00000130725
- PPi_simple_molecule: symbol sa46; levels 0-1; CHEBI:35782
- ZYG11B_rna: symbol sa11; levels 0-1; fixed; UniProt Q9C0D3 ZYG11B; hgnc ZYG11B; GeneID 79699; Ensembl ENSG00000162378; refseq NM_024646; hgnc 25820
- E1: symbol sa22; levels 0-1; hgnc UBA
- NEDD8_rna: symbol sa173; levels 0-1; fixed; hgnc 7732; GeneID 4738; refseq NM_006156; hgnc NEDD8; UniProt Q15843 NEDD8; Ensembl ENSG00000129559
- ubit_traget_ubiquitinated: symbol sa162; levels 0-1
- CUL2: symbol sa21; levels 0-1; UniProt Q13617 CUL2; hgnc 2552; hgnc CUL2; GeneID 8453; refseq NM_003591; Ensembl ENSG00000108094
- CUL2_rna: symbol sa13; levels 0-1; fixed; UniProt Q13617 CUL2; hgnc 2552; hgnc CUL2; GeneID 8453; refseq NM_003591; Ensembl ENSG00000108094
- NAE1_rna: symbol sa174; levels 0-1; fixed; hgnc NAE1; hgnc 621; GeneID 8883; UniProt Q13564 NAE1; refseq NM_003905; Ensembl ENSG00000159593
- ELOB_rna: symbol sa9; levels 0-1; fixed; refseq NM_007108; hgnc ELOB; GeneID 6923; Ensembl ENSG00000103363; hgnc 11619; UniProt Q15370 ELOB
- AMP_simple_molecule: symbol sa45; levels 0-1; CHEBI:456215
- Pevonedistat_drug: symbol sa54; levels 0-1; CHEBI:145535

Logical rules
- Cul2_space_ubiquitin_space_ligase_complex: level 1 if csa4 = 1 or csa22 = 1 and csa23 = 1 or csa35 = 1 or csa2 = 1 and csa3 = 1; otherwise 0
   inputs: Cul2_space_ubiquitin_space_ligase:substrate_complex_cell (csa4) (activates), Cul2_space_ubiquitin_space_ligase:N8_complex (activates), CSN5_complex (activates), Cul2_space_ubiquitin_space_ligase:Orf10_complex (activates), Zyg11B:EloBC_complex (activates), Rbx1:Cul2_complex (activates)
- Cul2_space_ubiquitin_space_ligase:N8:Orf10:E2:substrate-Ub_complex: level 1 if csa32 = 1; otherwise 0
   inputs: Cul2_space_ubiquitin_space_ligase:N8:Orf10:E2-Ub:substrate_complex (activates)
- Cul2_space_ubiquitin_space_ligase:N8_complex: level 1 if csa20 = 1; otherwise 0
   inputs: Cul2_space_ubiquitin_space_ligase:N8:substrate-Ub_complex (activates)
- Cul2_space_ubiquitin_space_ligase:N8:substrate-Ub_complex: level 1 if csa18 = 1; otherwise 0
   inputs: Cul2_space_ubiquitin_space_ligase:N8:E2:substrate-Ub_complex (activates)
- Zyg11B:EloBC_complex: level 1 if csa5 = 1 or csa1 = 1 and sa19 = 1; otherwise 0
   inputs: Cul2_space_ubiquitin_space_ligase_complex (activates), ELOB:ELOC_complex (activates), ZYG11B (activates)
- Cul2_space_ubiquitin_space_ligase:substrate_complex_cell (csa4): level 1 if csa5 = 1 and sa171 = 1; otherwise 0
   inputs: Cul2_space_ubiquitin_space_ligase_complex (activates), ubit_traget (activates)
- NAE:Pevonedistat_complex: level 1 if csa9 = 1 and sa54 = 1; otherwise 0
   inputs: NAE_complex (activates), Pevonedistat_drug (activates)
   Ref: https://doi.org/10.1182/blood-2018-02-829051
- ELOB:ELOC_complex: level 1 if csa2 = 1 or sa17 = 1 and sa18 = 1; otherwise 0
   inputs: Zyg11B:EloBC_complex (activates), ELOB (activates), ELOC (activates)
- Cul2_space_ubiquitin_space_ligase:N8:E2-Ub:substrate_complex: level 1 if csa15 = 1 and sa42 = 1; otherwise 0
   inputs: Cul2_space_ubiquitin_space_ligase:substrate_complex_cell (csa15) (activates), E2_ubiquitinated (activates)
- Cul2_space_ubiquitin_space_ligase:N8:Orf10:E2-Ub:substrate_complex: level 1 if csa33 = 1 and sa42 = 1; otherwise 0
   inputs: Cul2_space_ubiquitin_space_ligase:N8:Orf10:substrate_complex (activates), E2_ubiquitinated (activates)
- Cul2_space_ubiquitin_space_ligase:N8:Orf10:substrate_complex: level 1 if csa28 = 1 or csa34 = 1 and csa14 = 1 or csa32 = 1; otherwise 0
   inputs: Cul2_space_ubiquitin_space_ligase:N8:Orf10:0E2:substrate_complex (activates), Cul2_space_ubiquitin_space_ligase:Orf10:substrate_complex (activates), UBE2M:NEDD8_complex (activates), Cul2_space_ubiquitin_space_ligase:N8:Orf10:E2-Ub:substrate_complex (activates)
- Cul2_space_ubiquitin_space_ligase:N8:Orf10:0E2:substrate_complex: level 1 if csa33 = 1 and sa23 = 1; otherwise 0
   inputs: Cul2_space_ubiquitin_space_ligase:N8:Orf10:substrate_complex (activates), E2 (activates)
- Cul2_space_ubiquitin_space_ligase:Orf10:substrate_complex: level 1 if csa35 = 1 and sa171 = 1; otherwise 0
   inputs: Cul2_space_ubiquitin_space_ligase:Orf10_complex (activates), ubit_traget (activates)
- Cul2_space_ubiquitin_space_ligase:N8:Orf10_complex: level 1 if csa30 = 1; otherwise 0
   inputs: Cul2_space_ubiquitin_space_ligase:N8:Orf10:substrate-Ub_complex (activates)
- UBE2M:NEDD8_complex: level 1 if csa11 = 1 and sa102 = 1; otherwise 0
   inputs: NAE:NEDD8_complex (activates), UBE2M (activates)
   Ref: https://doi.org/10.1182/blood-2018-02-829051
- NAE_complex: level 1 if sa176 = 1 and sa177 = 1 or csa12 = 1; otherwise 0
   inputs: NAE1 (activates), UBA3 (activates), NAE:Pevonedistat_complex (activates)
   Ref: https://doi.org/10.1182/blood-2018-02-829051
- NAE:NEDD8_complex: level 1 if sa118 = 1 and csa9 = 1; otherwise 0
   inputs: NEDD8 (activates), NAE_complex (activates)
   Ref: https://doi.org/10.1182/blood-2018-02-829051
- Cul2_space_ubiquitin_space_ligase:N8:E2:substrate_complex: level 1 if csa15 = 1 and sa23 = 1; otherwise 0
   inputs: Cul2_space_ubiquitin_space_ligase:substrate_complex_cell (csa15) (activates), E2 (activates)
- Cul2_space_ubiquitin_space_ligase:Orf10_complex: level 1 if csa29 = 1 and csa23 = 1 or csa34 = 1 or csa5 = 1 and sa55 = 1; otherwise 0
   inputs: Cul2_space_ubiquitin_space_ligase:N8:Orf10_complex (activates), CSN5_complex (activates), Cul2_space_ubiquitin_space_ligase:Orf10:substrate_complex (activates), Cul2_space_ubiquitin_space_ligase_complex (activates), Orf10 (activates)
   Ref: https://dx.doi.org/10.1101/2020.03.22.002386 Remark: Orf10 might also already bind toZyg11B befpr assembly of the Cul2 ubiquitine ligase
- Cul2_space_ubiquitin_space_ligase:N8:E2:substrate-Ub_complex: level 1 if csa17 = 1; otherwise 0
   inputs: Cul2_space_ubiquitin_space_ligase:N8:E2-Ub:substrate_complex (activates)
- Rbx1:Cul2_complex: level 1 if sa20 = 1 and sa21 = 1 or csa5 = 1; otherwise 0
   inputs: RBX1 (activates), CUL2 (activates), Cul2_space_ubiquitin_space_ligase_complex (activates)
- Cul2_space_ubiquitin_space_ligase:substrate_complex_cell (csa15): level 1 if csa14 = 1 and csa4 = 1 or csa19 = 1 or csa17 = 1; otherwise 0
   inputs: UBE2M:NEDD8_complex (activates), Cul2_space_ubiquitin_space_ligase:substrate_complex_cell (csa4) (activates), Cul2_space_ubiquitin_space_ligase:N8:E2:substrate_complex (activates), Cul2_space_ubiquitin_space_ligase:N8:E2-Ub:substrate_complex (activates)
   Ref: (1) Neddylation: https://doi.org/10.1182/blood-2018-02-829051 (2) Ordering of events (here neddylation before E2 binding): https://doi.org/10.1593/neo.06520
- UBA3: level 1 if csa9 = 1 or sa175 = 1; otherwise 0
   inputs: NAE_complex (activates), UBA3_rna (activates)
- RBX1: level 1 if sa12 = 1 or csa3 = 1; otherwise 0
   inputs: RBX1_rna (activates), Rbx1:Cul2_complex (activates)
- DUB: level 1 if sa16 = 1; otherwise 0
   inputs: DUB_rna (activates)
- E2: level 1 if sa15 = 1 or csa19 = 1 or csa18 = 1 or csa28 = 1; otherwise 0
   inputs: E2_rna (activates), Cul2_space_ubiquitin_space_ligase:N8:E2:substrate_complex (activates), Cul2_space_ubiquitin_space_ligase:N8:E2:substrate-Ub_complex (activates), Cul2_space_ubiquitin_space_ligase:N8:Orf10:0E2:substrate_complex (activates)
- NEDD8: level 1 if sa173 = 1; otherwise 0
   inputs: NEDD8_rna (activates)
- ubit_traget: level 1 if sa162 = 1 and sa24 = 1 or csa4 = 1 or csa34 = 1; otherwise 0
   inputs: ubit_traget_ubiquitinated (activates), DUB (activates), Cul2_space_ubiquitin_space_ligase:substrate_complex_cell (csa4) (activates), Cul2_space_ubiquitin_space_ligase:Orf10:substrate_complex (activates)
- ZYG11B: level 1 if csa2 = 1 or sa11 = 1; otherwise 0
   inputs: Zyg11B:EloBC_complex (activates), ZYG11B_rna (activates)
- ELOB: level 1 if sa9 = 1 or csa1 = 1; otherwise 0
   inputs: ELOB_rna (activates), ELOB:ELOC_complex (activates)
- E1_ubiquitinated: level 1 if sa22 = 1 and sa43 = 1 and sa44 = 1; otherwise 0
   inputs: E1 (activates), Ub_simple_molecule (activates), ATP_simple_molecule (activates)
- E2_ubiquitinated: level 1 if csa17 = 1 or sa23 = 1 and sa41 = 1 or csa32 = 1; otherwise 0
   inputs: Cul2_space_ubiquitin_space_ligase:N8:E2-Ub:substrate_complex (activates), E2 (activates), E1_ubiquitinated (activates), Cul2_space_ubiquitin_space_ligase:N8:Orf10:E2-Ub:substrate_complex (activates)
- NAE1: level 1 if csa9 = 1 or sa174 = 1; otherwise 0
   inputs: NAE_complex (activates), NAE1_rna (activates)
- Orf10: level 1 if sa278 = 1 or csa35 = 1; otherwise 0
   inputs: Orf10_space_(+)ss_space_sgmRNA_rna (activates), Cul2_space_ubiquitin_space_ligase:Orf10_complex (activates)
- ELOC: level 1 if sa10 = 1 or csa1 = 1; otherwise 0
   inputs: ELOC_rna (activates), ELOB:ELOC_complex (activates)
- UBE2M: level 1 if sa255 = 1 or csa14 = 1 and csa4 = 1 or csa34 = 1 and csa14 = 1; otherwise 0
   inputs: UBE2M_rna (activates), UBE2M:NEDD8_complex (activates), Cul2_space_ubiquitin_space_ligase:substrate_complex_cell (csa4) (activates), Cul2_space_ubiquitin_space_ligase:Orf10:substrate_complex (activates)
   Ref: (1) Neddylation: https://doi.org/10.1182/blood-2018-02-829051 (2) Ordering of events (here neddylation before E2 binding): https://doi.org/10.1593/neo.06520
- PPi_simple_molecule: level 1 if sa22 = 1 and sa43 = 1 and sa44 = 1; otherwise 0
   inputs: E1 (activates), Ub_simple_molecule (activates), ATP_simple_molecule (activates)
- E1: level 1 if sa23 = 1 and sa41 = 1 or sa14 = 1; otherwise 0
   inputs: E2 (activates), E1_ubiquitinated (activates), E1_rna (activates)
- ubit_traget_ubiquitinated: level 1 if csa20 = 1 or csa30 = 1; otherwise 0
   inputs: Cul2_space_ubiquitin_space_ligase:N8:substrate-Ub_complex (activates), Cul2_space_ubiquitin_space_ligase:N8:Orf10:substrate-Ub_complex (activates)
- CUL2: level 1 if sa13 = 1 or csa3 = 1; otherwise 0
   inputs: CUL2_rna (activates), Rbx1:Cul2_complex (activates)
- AMP_simple_molecule: level 1 if sa22 = 1 and sa43 = 1 and sa44 = 1; otherwise 0
   inputs: E1 (activates), Ub_simple_molecule (activates), ATP_simple_molecule (activates)
- Pevonedistat_drug: level 1 if csa12 = 1; otherwise 0
   inputs: NAE:Pevonedistat_complex (activates)
   Ref: https://doi.org/10.1182/blood-2018-02-829051